Caption: Prophase arrest (left box): both PP2A-B55δ and PKA are active, resulting in Arpp19 phosphorylation at S109. S109-phosphorylated Arpp19 locks the oocyte in prophase by an unknown mechanism, PKA contributes to this arrest through Arpp19 phosphorylation and possibly other substrates, PP2A-B55δ prevents Cdk1 activation. Transduction pathway (middle box): in response to progesterone, PKA is inhibited while PP2A-B55δ stays active, allowing Arpp19 dephosphorylation. Dephosphorylated Arpp19, possibly together with other dephosphorylated PKA substrates, launches a several hours long transduction pathway. Active PP2A-B55δ prevents Cdk1 activation, generating the time window necessary to set up the cascade of molecular events required for Cdk1 activation. M-phase entry (right box): Gwl is activated by a Cdk1 activity threshold and phosphorylates Arpp19 at S67 Hence, PP2A-B55δ is inhibited and Cdk1 fully activated. This hysteretic switch triggers M-phase entry.
Paper: The M-phase regulatory phosphatase PP2A-B55δ opposes protein kinase A on Arpp19 to initiate meiotic division. Tom Lemonnier, et al. Nat Commun. 2021;12:1837. PMC7988065, F10
Pathway figure: M-phase regulatory phosphatase PP2A-B55D opposes protein kinase A on Arpp19 to initiate meiotic division
